An enzyme

[Reaction]
  guanine34 in tRNA + 7-aminomethyl-7-carbaguanine = 7-aminomethyl-7-carbaguanine34 in tRNA + guanine

[Reactions in KEGG]
  tRNA guanine + 7-Aminomethyl-7-carbaguanine <=> tRNA 7-aminomethyl-7-carbaguanine + Guanine (R10209)

[Substrates]
  guanine34 in tRNA; 7-aminomethyl-7-carbaguanine

[Products]
  7-aminomethyl-7-carbaguanine34 in tRNA; guanine

Name of this enzyme: tRNA-guanosine34 preQ1 transglycosylase
EC 2.4.2.29
Class: Transferases > Glycosyltransferases > Pentosyltransferases
Systematic name: tRNA-guanosine34:7-aminomethyl-7-deazaguanine tRNA-D-ribosyltransferase
Also called: guanine insertion enzyme (ambiguous); tRNA transglycosylase (ambiguous); Q-insertase (ambiguous); transfer ribonucleate glycosyltransferase (ambiguous); tRNA guanine34 transglycosidase (ambiguous); TGT (ambiguous); transfer ribonucleic acid guanine34 transglycosylase (ambiguous)

[Comment]
  Certain prokaryotic and eukaryotic tRNAs contain the modified base queuine at position 34. In eubacteria, which produce queuine de novo, the enzyme catalyses the exchange of guanine with the queuine precursor preQ1, which is ultimately modified to queuosine [5]. The enzyme can also use an earlier intermediate, preQ0, to replace guanine in unmodified tRNATyr and tRNAAsn [1]. This enzyme acts after EC 1.7.1.13, preQ1 synthase, in the queuine-biosynthesis pathway. cf. EC 2.4.2.64, tRNA-guanosine34 queuine transglycosylase.

[Orthologs]
  queuine tRNA-ribosyltransferase (tgt, K00773): E. coli tgt

[History]
  EC 2.4.2.29 created 1984, modified 2007, modified 2012, modified 2020

[References]
  Okada N et al. Novel mechanism of post-transcriptional modification of tRNA. Insertion of bases of Q precursors into tRNA by a specific tRNA transglycosylase reaction. J Biol Chem 254:3067-73 (1979) PMID:372186
  Noguchi S et al. Isolation and characterization of an Escherichia coli mutant lacking tRNA-guanine transglycosylase. Function and biosynthesis of queuosine in tRNA. J Biol Chem 257:6544-50 (1982) PMID:6804468
  Chong S et al. tRNA-guanine transglycosylase from Escherichia coli is a zinc metalloprotein. Site-directed mutagenesis studies to identify the zinc ligands. Biochemistry 34:3694-701 (1995) PMID:7893665
  Goodenough-Lashua DM and Garcia GA. tRNA-guanine transglycosylase from E. coli: a ping-pong kinetic mechanism is consistent with nucleophilic catalysis. Bioorg Chem 31:331-44 (2003) PMID:12877882
  Todorov KA and Garcia GA. Role of aspartate 143 in Escherichia coli tRNA-guanine transglycosylase: alteration of heterocyclic substrate specificity. Biochemistry 45:617-25 (2006) PMID:16401090
